# S-adenosyl-L-methionine:L-histidine Nalpha-methyltransferase
KEGG reaction R01169

## Equation
L-Histidine + 3 S-Adenosyl-L-methionine + H+ <=> Hercynine + 3 S-Adenosyl-L-homocysteine

## Compounds
  S-Adenosyl-L-methionine (C00019, C15H22N6O5S)
  S-Adenosyl-L-homocysteine (C00021, C14H20N6O5S)
  H+ (C00080, H)
  L-Histidine (C00135, C6H9N3O2)
  Hercynine (C05575, C9H16N3O2)

## Substrate-product pairs
  S-Adenosyl-L-methionine / S-Adenosyl-L-homocysteine (RC00003)
  L-Histidine / Hercynine (RC02308)

## Pathways
  Histidine metabolism (map00340)
  Metabolic pathways (map01100)
  Biosynthesis of secondary metabolites (map01110)

## Modules
  Ergothioneine biosynthesis, fungi, histidine => ergothioneine (M01061)
  Ergothioneine biosynthesis, bacteria, histidine => ergothioneine (M01062)
  Ergothioneine anaerobic biosynthesis, histidine => ergothioneine (M01063)

## Enzymes
  L-histidine Nalpha-methyltransferase (EC 2.1.1.44)

## Orthologs
  L-histidine Nalpha-methyltransferase (egtD, K18911)
  L-histidine Nalpha-methyltransferase / hercynylcysteine S-oxide synthase (EGT1, K20246)

## Comment
  three-step reaction (see R10523+R10524+R04436)

## Cross-references
  RHEA: 38474

## References
  Ishikawa Y and Melville DB. The enzymatic alpha-N-methylation of histidine. J Biol Chem 245:5967-73 (1970) PMID:5484456
